MNXR200045: reaction in the MetaNetX namespace

Reaction: leukotriene E4 + H(+) = 11-trans-LTE4
Mass and charge balanced.

The same reaction in each source database:
- MetaCyc RXN-23437: leukotriene E4 => 11-trans leukotriene E4
- VMH HMR_1087: h + leukotriene E4(1-) => 11-Trans-Leukotriene E4
